IL2RB (Homo sapiens): relations recorded in NCI Pathway Interaction Database
Pathway Commons derived these pairs by rule from the database's reactions. Any PMIDs belong to those reactions, and may not test the pair.

IL2RB catalyses a step that follows the step catalysed by PIP5K1A [PMID 1652056, 7982920, 8052307, 8632828, 9029085, 9307042 and 25 more]; PIP5K1B [PMID 1652056, 7982920, 8052307, 8632828, 9029085, 9307042 and 30 more]; PIP5K1C [PMID 1652056, 7982920, 8052307, 8632828, 9029085, 9307042 and 30 more]; PITPNA [PMID 1652056, 7982920, 8052307, 9029085, 9307042, 9593664 and 24 more].
IL2RB catalyses a step that precedes the step catalysed by CSF2 [PMID 1652056, 7556092, 7982920, 8052307, 8643691, 9029085 and 34 more]; CSF2RA [PMID 1652056, 7556092, 7982920, 8052307, 8643691, 9029085 and 34 more]; CSF2RB [PMID 1652056, 7556092, 7982920, 8052307, 8643691, 9029085 and 34 more]; INPP5D [PMID 1652056, 7556092, 7982920, 8052307, 8643691, 9029085 and 34 more]; INPPL1 [PMID 1652056, 7556092, 7982920, 8052307, 8643691, 9029085 and 34 more]; JAK2 [PMID 1652056, 7556092, 7982920, 8052307, 8643691, 9029085 and 34 more].